One subsystem of Published model iRS605_fixed, a genome-scale metabolic model of an organism that the file does not name: 1 reaction.
The model file names no subsystems; reactions are grouped by the subsystem or pathway that their identifiers have in BiGG, VMH, KEGG or MetaCyc, so a group may be only a fragment of its pathway.

reaction | equation | compartment | EC | gene rule | PMID
glycerate kinase | ATP + (R)-Glycerate -> 3-Phospho-D-glycerate + ADP + H+ | cytosol | 2.7.1.31 | - | -

Subsystem: Glyoxylate Metabolism